Kinase: CDK9 (cyclin dependent kinase 9)
Species: Homo sapiens
Database: PhosphoSitePlus kinase-substrate dataset
Notation: residue and position, then seven residues on each side, with modifiable residues in lower case

Substrates (21):
- H1-1 (H1.1 linker histone, cluster member): S183 KPKKVAKsPAKAKAV (in vivo and in vitro)
- CDK9 (cyclin dependent kinase 9): T186 NSQPNRYtNRVVTLW in Pkinase (in vitro); S353 GsQItQQstNQsRNP (in vitro); T363 QsRNPAttNQtEFEr (in vitro); T362 NQsRNPAttNQtEFE (in vitro); S347 APPRRkGsQItQQst (in vitro); T354 sQItQQstNQsRNPA (in vitro)
- BORA (BORA aurora kinase A activator): S325 sPYIDGCsPIKNWsP (in vivo and in vitro)
- H1-4 (H1.4 linker histone, cluster member): S187 KPKKAPKsPAKAkAV (in vivo)
- OGFOD1 (2-oxoglutarate and iron dependent oxygenase domain containing 1): S256 FEPPIPRsPHIPQDH (in vivo)
- AR (androgen receptor): S83 QQQQQETsPRQQQQQ in Androgen_recep (in vivo)
- TP53 (tumor protein p53): S392 FktEGPDsD______ (in vitro); S33 LPENNVLsPLPsQAM (in vivo and in vitro); S315 LPNNtsssPQPkkkP (in vitro)
- TP73 (tumor protein p73): T86 AASASPYtPEHAASV (in vivo)
- RB1 (RB transcriptional corepressor 1): S795 sPykFPssPLrIPGG in Rb_C (in vitro); S807 PGGNIyIsPLksPyk in Rb_C (in vitro); S811 IyIsPLksPykIsEG in Rb_C (in vitro)
- MED1 (mediator complex subunit 1): T1032 SSSNRPFtPPTsTGG (in vivo and in vitro)
- POLR2A (RNA polymerase II subunit A): T1525 TPWNQGAtPAYGAWS (in vitro); S1616 TPQSPSysPtsPsYS in RNA_pol_Rpb1_R (in vivo and in vitro); S1621 SysPtsPsYSPTSPS in RNA_pol_Rpb1_R (in vitro); T1618 QSPSysPtsPsYSPT in RNA_pol_Rpb1_R (in vivo); T1540 PSVGSGMtPGAAGFS (in vitro); S1619 SPSysPtsPsYSPTS in RNA_pol_Rpb1_R (in vivo and in vitro)
- XRN2 (5'-3' exoribonuclease 2): T439 FtPsGILtPHALGsR in XRN_M (in vivo and in vitro)
- NCOA2 (nuclear receptor coactivator 2): S487 GQPTSMLsPrHRMsP in NCOA_u2 (in vivo); S493 LsPrHRMsPGVAGsP in NCOA_u2 (in vivo); S499 MsPGVAGsPrIPPSQ in NCOA_u2 (in vivo); S469 NYALKMNsPsQSsPG in NCOA_u2 (in vivo)
- RCHY1 (ring finger and CHY zinc finger domain containing 1): T217 PsEYQNMtVDILCND in zinc_ribbon_6 (in vivo and in vitro); S211 VAQTPMPsEYQNMtV in zinc_ribbon_6 (in vivo and in vitro)
- SUPT5H (SPT5 homolog, DSIF elongation factor subunit): T784 MyGsGsrtPMyGsQt (in vivo and in vitro); T775 tPMyGsQtPMyGsGs (in vivo and in vitro); T768 MtStyGRtPMyGsQt (in vivo and in vitro); T814 PLHDGsRtPAQsGAW (in vivo and in vitro); T806 tPHyGsQtPLHDGsR (in vivo and in vitro); T799 PLQDGsRtPHyGsQt (in vivo and in vitro); S782 tPMyGsGsrtPMyGs (in vitro); S773 GRtPMyGsQtPMyGs (in vitro); T791 tPMyGsQtPLQDGsR (in vivo and in vitro); S666 VGGFAPMsPrISsPM (in vivo)
- MDM2 (MDM2 proto-oncogene): S166 SsRRRAIsEtEENsD (in vivo)
- PPARG (peroxisome proliferator activated receptor gamma): S112 AIkVEPAsPPYYSEK (in vivo)
- SMAD3 (SMAD family member 3): T179 PQSNIPEtPPPGYLS (in vivo and in vitro); S213 NLsPNPMsPAHNNLD (in vitro); S208 DAGsPNLsPNPMsPA (in vitro)
- ACTL6A (actin like 6A): S233 kEAVREGsPANWkRk in Actin (in vivo); S195 LQQGIVksPLAGDFI in Actin (in vivo); S86 RENMEAIsPLkNGMV in Actin (in vivo)
- SMAD1 (SMAD family member 1): S195 PNSSYPNsPGSSSSt (in vitro); S187 NSHPFPHsPNSSYPN (in vitro); S206 SSStYPHsPTSSDPG (in vivo and in vitro); S214 PTSSDPGsPFQMPAD (in vitro)
- SIRT1 (sirtuin 1): S47 DGPGLERsPGEPGGA (in vivo)
